EC 1.7.3.5: 3-aci-nitropropanoate oxidase

Reaction catalysed:
- propionate 3-nitronate + O2 + H2O = 3-oxopropanoate + nitrite + H2O2 + H(+)
Comments:
- The primary products of the enzymatic reaction are probably the nitropropanoate free radical and superoxide.
- Also acts, more slowly, on 4-aci-nitrobutanoate.
Class: Oxidoreductases (EC 1.-.-.-) > Acting on other nitrogenous compounds as donors (EC 1.7.-.-) > With oxygen as acceptor (EC 1.7.3.-)
Rhea reactions: propionate 3-nitronate + O2 + H2O = 3-oxopropanoate + nitrite + H2O2 + H(+) (RHEA:22372)
